Pathway figure: PKR is an intermediary component in TLR signaling
Paper: Impact of Protein Kinase PKR in Cell Biology: from Antiviral to Antiproliferative Action. M. A. García, et al. Microbiol Mol Biol Rev. 2006 Dec;70(4):1032-1060. PMC1698511, F3
Possible Homo sapiens genes, matched automatically to the figure's text: TIRAP, MYD88, RIGI, TRAF6, TAB2, TAB3, IRF3, IRF7

Caption: PKR is an intermediary component in TLR signaling. PKR is implicated in the LPS/TLR4-mediated pathway probably recruited by the TIRAP complex. PKR is also involved during the dsRNA/TLR3 pathway, recruited by a TAK1-containing complex. Several proteins act downstream from PKR, such as TRAF6, which has been identified downstream of PKR in the signaling cascades triggered by TLR3 and TLR4. Moreover, TRAF3 is also involved in PKR downstream events during the activation of TLR3. The activation of these pathways in turn triggers the induction of proinflammatory cytokines. RIGI/MDA5 in response to dsRNA signaling is indicated.
